One subsystem of iDPM21RW: Model of Dolosigranulum pigrum 83VPs KB5 (BioModels MODEL2012220003), a genome-scale metabolic model of Dolosigranulum pigrum: 2 reactions and 2 genes.

reaction | equation | compartment | EC | gene rule | PMID
Fumarase | Fumarate + H2O <-> L-Malate | cytosol | 4.2.1.2 | WP_143332983.1 | -
Pyruvate carboxylase | ATP + Bicarbonate + Pyruvate -> ADP + H+ + Oxaloacetate + Phosphate | cytosol | 6.4.1.1 | WP_143333872.1 | -

Subsystem: Citrate cycle (TCA cycle) - Dolosigranulum pigrum